Automatic matches of the figure's words to Homo sapiens gene names (unchecked): HRG, EGF, XIAP, JAG1

Caption: Notch–HER2 crosstalk in HER2+ BC (A). Ju et al. determined an intricate form of crosstalk between HER2 and Notch-1 in HER2+ breast cancer. HER2+ breast cancer cells exhibit an increase in survivin protein expression concomitantly with a decrease in survivin mRNA expression. HER2 promotes activation of the AKT pathway, which threonine 308 phosphorylated AKT can inhibit p21-mediated inhibition of cyclin dependent kinase-1 (CDK1) dimerization to cyclin B1. Concomitantly, HER2-mediated activation of the MAPK pathway enables Erk-mediated CDK1-Cyclin B1 dimerization as well as inhibition of ubiquitination and proteasomal degradation of survivin by restricting the formation of the X-linked Inhibitor of apoptosis protein-X-linked associating factor-1(XIAP-XAF-1) complex. Together, AKT and Erk promote dimerization of CDK1 to Cyclin B1, which stabilizes survivin by phosphorylating the threonine 34 residue (Thr34) of the survivin protein. Increased survivin stabilization causes an increase in survivin expression. Survivin mRNA is reduced by Erk-mediated inhibition of γ-secretase, which in turn inhibits Notch receptor-mediated transcriptional activation. (B) Pradeep et al. established an interesting form of crosstalk between the HER2 and Notch-3 receptors in HER2+ DCIS. HER2 up-regulates the transcription of the Notch pathway components: jagged-1, -2 (Jag-1/2), DLL-1, ADAM17, presenilin-1 (Pres-1), as well as Notch-3 and Notch-1 (Notch-3/1) through the MAPK pathway. Increased transcription of the Notch pathway components causes Notch-mediated up-regulation of c-Myc, Cyclin D1, phosphorylation of Serine-473 of Atk (+P-Ser 473 AKT), and down-regulation of the tumor suppressor, PTEN. Combined GSI and trastuzumab (Trast) treatment reduce HER2+ DCIS cell survival and invasiveness.
Paper: Notch-EGFR/HER2 Bidirectional Crosstalk in Breast Cancer. Andrew T. Baker, et al. Front Oncol. 2014;4:360. PMC4264417, Figure 4
Pathway figure: Notch–HER2 crosstalk in HER2+ BC (A)
